cacnb4b (ZFIN:ZDB-GENE-060421-7907)
GO-CAM causal activity model. Organism: Danio rerio.

Annotated activities:
- cacnb4b acts causally upstream of or within epiboly involved in gastrulation with mouth forming second [mutant phenotype: PMID 18172207]
- cacnb4b has voltage-gated calcium channel activity [direct assay: PMID 25650925]